Cellotriose + H2O <=> Cellobiose + D-Glucose
KEGG reaction R06105

Equation
Cellotriose + H2O <=> Cellobiose + D-Glucose

Compounds
H2O (C00001, H2O)
D-Glucose (C00031, C6H12O6)

Enzymes
glucan 1,4-beta-glucosidase (EC 3.2.1.74)

Comment
Same as: R01444
